# Complex I NDUFC2 subunit
Organism: Homo sapiens
Source: UniProt family, family

Members (2):
NDUFC2, NDUFC2-KCTD14